Bmp15 (MGI:MGI:1316745)
Organism: Mus musculus
Type: Gene Ontology causal activity model

Other statements:
- Bmp15 (located in cytoplasm (part of oocyte)) [direct assay: PMID 19480014]